Quinolin-2,8-diol
KEGG compound C06342

Properties:
- Formula: C9H7NO2
- Exact mass: 161.0477
- Mol weight: 161.16

Reactions:
- Quinolin-2-ol + Oxygen + NADH + H+ <=> Quinolin-2,8-diol + NAD+ + H2O (R05158, EC 1.14.13.61)

Cross-references:
- PubChem: 8578
- ChEBI: 17715
- J-GLOBAL: J28.252I
